# RFWD2 (COP1 E3 ubiquitin ligase)

Organism: Homo sapiens
Source: TRRUST v2
Content: regulatory links found by sentence-based text mining and checked by hand

Repressed targets (3):
- COP1 (COP1 E3 ubiquitin ligase): PMID 20062082
- MMP1 (matrix metallopeptidase 1): PMID 12615916
- PLAU (plasminogen activator, urokinase): PMID 12615916
